Data on one enzyme class from the literature (BRENDA)
Reaction: (S,S)-Tartrate = oxaloacetate + H2O

Rode, H.; Giffhorn, F. D-(-)-tartrate dehydratase of Rhodopseudomonas sphaeroides: purification, characterization, and application to enzymatic determination of D-(-)-tartrate (1982), J. Bacteriol., 150, 1061-1068.
Organisms: Cereibacter sphaeroides, Cereibacter sphaeroides Si4 / DSM 8371
Natural substrates and products: (S,S)-tartrate => oxaloacetate + H2O [Cereibacter sphaeroides, Cereibacter sphaeroides Si4 / DSM 8371]; involved in D-tartrate catabolism [Cereibacter sphaeroides, Cereibacter sphaeroides Si4 / DSM 8371]
Substrates and products: (S,S)-tartrate => oxaloacetate + H2O (no substrates are L(+)-tartrate, meso-tartrate, glyceraldehyde, glycerate, glycerol, gluconate, 6-phosphogluconate, galactonate, mannonate, mannitol or sorbitol; product: at high or low pH-values or in the presence of metal ions spontaneous decarboxylation to pyruvate) [Cereibacter sphaeroides, Cereibacter sphaeroides Si4 / DSM 8371]
Metals and ions: divalent cations (not) [Cereibacter sphaeroides]
Inhibitors (-): beta-mercaptoethanol [Cereibacter sphaeroides]; citrate (weak) [Cereibacter sphaeroides]; Cu2+ [Cereibacter sphaeroides]; D-malate (weak) [Cereibacter sphaeroides]; dithioerythritol [Cereibacter sphaeroides]; EDTA (strong) [Cereibacter sphaeroides]; Fe2+ [Cereibacter sphaeroides]; glycolate (weak) [Cereibacter sphaeroides]; L(+)-Tartrate (weak) [Cereibacter sphaeroides]; L-malate (weak) [Cereibacter sphaeroides]; meso-tartrate [Cereibacter sphaeroides]; no inhibition by iodoacetamide, N-ethylmaleimide; no inhibition by iodoacetate [Cereibacter sphaeroides]
KM: 0.18 mM for (S,S)-Tartrate [Cereibacter sphaeroides]
kcat: 19.8 s-1 for D-Tartrate [Cereibacter sphaeroides]
Specific activity: 7.2 µmol/min/mg [Cereibacter sphaeroides]
Localisation: cytosol [Cereibacter sphaeroides]
Subunits: tetramer (4 * 39500, SDS-PAGE) [Cereibacter sphaeroides]
Molecular weight: 39500 Da (4 * 39500, SDS-PAGE) [Cereibacter sphaeroides]; 158000 Da (gel filtration, ultracentrifugation) [Cereibacter sphaeroides]
pH optimum: highest activity in Tris-HCl buffer, less effective are N-2'-hydroxyethylpiperazine-2-ethanesulfonic acid, glycylglycine, triethanolamine-HCl, N-tris(hydroxymethyl)methyl-2-aminoethanesulfonic acid, imidazole or potassium phosphate buffer [Cereibacter sphaeroides]; 6.2-7.2 [Cereibacter sphaeroides]
Temperature optimum: 30 °C (assay at) [Cereibacter sphaeroides]; 48 °C [Cereibacter sphaeroides]
pI: 5.5 (isoelectric focusing) [Cereibacter sphaeroides]
pH stability: 4.9 (5 min, 50% loss of activity at 30°C) [Cereibacter sphaeroides]; 6-8.7 (stable at least 5 min at 30°C) [Cereibacter sphaeroides]; 9.4 (5 min, 50% loss of activity at 30°C) [Cereibacter sphaeroides]
Thermal stability: 30 °C (stable at least 5 min at pH 6-8.7, 50% loss of activity at pH 4.9 and pH 9.4 after 5 min) [Cereibacter sphaeroides]; 45 °C (30 min, 50% loss of activity) [Cereibacter sphaeroides]; 50 °C (3 min, 50% loss of activity) [Cereibacter sphaeroides]; 55 °C (1 min, 50% loss of activity) [Cereibacter sphaeroides]; 60 °C (12 s, 50% loss of activity) [Cereibacter sphaeroides]
Stability: omission of Mg2+ from standard buffer results in rapid inactivation during purification with irreversible loss of activity after ammonium sulfate precipitation, Mg2+, Mn2+, Zn2+, Ca2+ or Co2+ stabilizes, not Ni2+ [Cereibacter sphaeroides]
Storage: -20°C, 1.5 mg enzyme/ml 0.1 M Tris-HCl buffer, pH 7.2, 1 mM MgCl2, 20% loss of activity within 5 months [Cereibacter sphaeroides]; 22°C, 50% loss of activity within 10 days [Cereibacter sphaeroides]; 4°C, 50% loss of activity within 6 weeks [Cereibacter sphaeroides]

Rode, H.; Giffhorn, F. Ferrous- or cobalt ion-dependent D-(-)-tartrate dehydratase of pseudomonads: purification and properties (1982), J. Bacteriol., 151, 1602-1604.
Organisms: Pseudomonas sp.
Natural substrates and products: (S,S)-tartrate -> oxaloacetate + H2O; involved in D-tartrate catabolism
Metals and ions: Ca2+ (requirement, can replace Fe2+ or Co2+ with about 30% (strain G2) and 55% (strain Ch) efficiency); Co2+ (requirement, 0.5 mM, equally effective as Fe2+); divalent cations (requirement); Fe2+ (requirement, 0.1 mM, equally effective as Co2+); Mg2+ (requirement, can replace Fe2+ or Co2+ with about 60% (strain G2) and 80% (strain Ch) efficiency); Mn2+ (requirement, can replace Fe2+ or Co2+ with about 65% efficiency); Ni2+ (requirement, can replace Fe2+ or Co2+ with about 30% (strain G2) and 80% (strain Ch) efficiency)
Inhibitors (-): D-malate (weak); EDTA (Fe2+ or Co2+ restores; strong); L(+)-Tartrate (weak); L-malate (weak); meso-tartrate; no inhibition by iodoacetate; Zn2+
KM: 0.18 mM for (S,S)-Tartrate (strain Ch); 0.6 mM for (S,S)-Tartrate (strain G2)
Specific activity: 3.1 µmol/min/mg (strain Ch); 13.6 µmol/min/mg (strain G2)
Localisation: cytosol
Subunits: dimer (2 * 38500, SDS-PAGE)
Molecular weight: 38500 Da (2 * 38500, SDS-PAGE); 72000 Da (strain Ch, gel filtration); 78000 Da (strain G2, gel filtration)
pH optimum: 7.5
Temperature optimum: 30 °C (assay at)
Oxidation stability: insensitive to O2, no thiols required for protection, 15 h stable at 22°C
Purification: to near homogeneity

Rode, H.; Giffhorn, F. Adaptation of Rhodopseudomonas sphaeroides to growth on D-(-)-tartrate and large-scale production of a constitutive D-(-)-tartrate dehydrogenase during growth on DL-malate (1983), Appl. Environ. Microbiol., 45, 716-719.
Organisms: Cereibacter sphaeroides
Variants: selection of strains for constitutive production of enzyme for selective cleavage of racemic tartaric acid and quantitative detection of D(-)-tartrate
Application: biotechnology (constitutive production of enzyme for selective cleavage of racemic tartaric acid and quantitative detection of D(-)-tartrate)

Yew, W.S.; Fedorov, A.A.; Fedorov, E.V.; Wood, B.M.; Almo, S.C.; Gerlt, J.A. Evolution of enzymatic activities in the enolase superfamily: D-tartrate dehydratase from Bradyrhizobium japonicum (2006), Biochemistry, 45, 14598-14608.
Organisms: Bradyrhizobium japonicum
Substrates and products: (S,S)-tartrate -> oxaloacetate + H2O (mechanism in which Lys 184 initiates the reaction by abstraction of the R-proton to generate a Mg2+-stabilized enediolate intermediate, and the vinylogous beta-elimination of the 3-OH group is general acid-catalyzed by the His 322, accomplishing the anti-elimination of water. The replacement of the leaving group by solvent-derived hydrogen is stereorandom)
Inhibitors (-): meso-tartrate (competitive inhibitor)
KM: 0.035 mM for (S,S)-Tartrate (25°C, pH 7.5, mutant enzyme K184R); 0.048 mM for (S,S)-Tartrate (25°C, pH 7.5, mutant enzyme H322N); 0.086 mM for (S,S)-Tartrate (25°C, pH 7.5, wild-type enzyme); 6.2 mM for (S,S)-Tartrate (25°C, pH 7.5, mutant enzyme H322A); 7.7 mM for (S,S)-Tartrate (25°C, pH 7.5, mutant enzyme H322Q)
kcat: 0.0019 s-1 for (S,S)-Tartrate (25°C, pH 7.5, mutant enzyme H322Q); 0.0027 s-1 for (S,S)-Tartrate (25°C, pH 7.5, mutant enzyme H322A); 0.0058 s-1 for (S,S)-Tartrate (25°C, pH 7.5, mutant enzyme K184R); 0.0069 s-1 for (S,S)-Tartrate (25°C, pH 7.5, mutant enzyme H322N); 7.3 s-1 for (S,S)-Tartrate (25°C, pH 7.5, wild-type enzyme)
Variants: H322A (kcatKm is 193000fold lower than wild-type value); H322N (kcatKm is 607fold lower than wild-type value); H322Q (kcatKm is 340000fold lower than wild-type value); K102A (inactive mutant protein); K102M (inactive mutant protein); K184A (inactive mutant enzyme); K184R (reduced activity. kcat/Km is 500fold lower than wild-type value)
Crystal structure: all crystals, wild type TarD liganded with Mg2+, selenomethionine-substituted TarD liganded with Mg2+, wild-type TarD liganded with Mg2+ and meso-tartrate, and the K184A mutant liganded with Mg2+ and D-tartrate, are grown by the hanging drop method at room temperature
Cloning: expression in Escherichia coli strain BL21

Enzyme: EC 4.2.1.81: D(-)-tartrate dehydratase.
Class: Lyases > Carbon-oxygen lyases > Hydro-lyases
Synonyms: bll6730, D-tartrate dehydratase, dehydratase, D-tartrate, TarD
KEGG pathways: Glyoxylate and dicarboxylate metabolism
Rode 1982b, Protein: strains G2 and Ch
Yew 2006, Names used: bll6730; TarD